Drug: Bisoxatin acetate (JAN/USAN)
KEGG drug D01191

[Properties]
* Formula: C24H19NO6
* Exact mass: 417.1212
* Mol weight: 417.41

[Efficacy]
* Laxative

[Classification]
* Anatomical Therapeutic Chemical (ATC) classification > A ALIMENTARY TRACT AND METABOLISM > A06 DRUGS FOR CONSTIPATION > A06A DRUGS FOR CONSTIPATION > A06AB Contact laxatives > A06AB09 Bisoxatin
* Rx-to-OTC switch list in Japan [br08314.html]

[Comment]
* ATC code: A06AB09
* Chemical structure group: DG00073

[Cross-references]
* CAS: 14008-48-1
* PubChem: 7848254
* ChEBI: 31294
* LigandBox: D01191
* J-GLOBAL: J8.472G
